Target: CCR4
Organism: Homo sapiens
Identifier: P51679
Protein name: C-C chemokine receptor type 4

Regulation collected from pathway and interaction resources:
1. CCL17 (C-C motif chemokine 17) activates CCR4 [CellCall, CellChatDB, CellPhoneDB, CellTalkDB, DIP, DLRP, Fantom5, Guide2Pharma, HINT, HPMR, HPRD, ICELLNET, InnateDB, KEGG, Kirouac2010, Ramilowski2015, STRING, Wang, connectomeDB2020, iTALK, scConnect; PMID 29637711, 10488147, 10498628, 9169459, 9169480, 9430724, 10540332, 22633458, 10699158]
2. CCL22 (C-C motif chemokine 22) activates CCR4 [CellCall, CellChatDB, CellPhoneDB, CellTalkDB, DIP, DLRP, EMBRACE, Fantom5, Guide2Pharma, HINT, HPMR, HPRD, ICELLNET, InnateDB, KEGG, Kirouac2010, Ramilowski2015, STRING, Wang, connectomeDB2020, iTALK, scConnect; PMID 9430724, 9743322, 9933589, 29637711, 22633458, 10699158]
3. CCL5 (C-C motif chemokine 5) activates CCR4 [CellCall, CellChatDB, CellPhoneDB, CellTalkDB, DLRP, Fantom5, HINT, HPRD, ICELLNET, KEGG, Ramilowski2015, STRING, Wang, connectomeDB2020, iTALK; PMID 12270118, 8573157, 24218476, 86]
4. CCL2 (C-C motif chemokine 2) activates CCR4 [CellCall, CellTalkDB, Fantom5, HPMR, KEGG-MEDICUS, Ramilowski2015, SIGNOR, Wang, connectomeDB2020, iTALK; PMID 16421945, 17160712]
5. CCL3 (C-C motif chemokine 3) activates CCR4 [CellCall, CellTalkDB, Fantom5, HPRD, KEGG-MEDICUS, Ramilowski2015, Wang, connectomeDB2020, iTALK; PMID 8573157]
6. CCL3L1 (C-C motif chemokine 3-like 1) activates CCR4 [Ramilowski2015, Wang; PMID 8573157]
7. CKLF (Chemokine-like factor) acts on CCR4 [CellTalkDB, LRdb; PMID 10699158]
8. CXCL12 (Stromal cell-derived factor 1) activates CCR4 [CellCall, CellTalkDB, EMBRACE, Fantom5, STRING, Wang, iTALK; PMID 32196115]
9. GRK2 (G protein-coupled receptor kinase 2) activates CCR4 [HPRD, PhosphoPoint, Wang; PMID 10754297]
10. GRK3 (G protein-coupled receptor kinase 3) activates CCR4 [HPRD, PhosphoPoint, Wang; PMID 10754297]
11. Signalling regulators without a cited paper, each activates CCR4: ADAM11 [KEGG, Kirouac2010]; CCL1, CCL4, CXCL8 [KEGG-MEDICUS, Wang]; CCL11, CCL13, CCL14, CCL15, CCL16, CCL18, CCL19, CCL20, CCL21, CCL23, CCL24, CCL25, CCL26, CCL27, CCL28, CCL4L1, CCL7, CCL8, CX3CL1, CXCL1, CXCL10, CXCL11, CXCL13, CXCL14, CXCL16, CXCL2, CXCL3, CXCL5, CXCL6, CXCL9, GRK1, GRK4, GRK5, GRK6, GRK7, PF4, PF4V1, PPBP, XCL1, XCL2 [Wang]
12. FOSB+JUN complex induces transcription of CCR4 [ExTRI, NTNU.Curated, TRRUST; PMID 18071306, 22493372]
13. FOSB+JUNB complex induces transcription of CCR4 [ExTRI, NTNU.Curated, TRRUST; PMID 18071306, 22493372]
14. FOSB+JUND complex induces transcription of CCR4 [ExTRI, NTNU.Curated, TRRUST; PMID 18071306, 22493372]
15. FOSL1+JUN complex induces transcription of CCR4 [ExTRI, NTNU.Curated, TRRUST; PMID 18071306, 22493372]
16. FOSL1+JUNB complex induces transcription of CCR4 [ExTRI, NTNU.Curated, TRRUST; PMID 18071306, 22493372]
17. FOSL1+JUND complex induces transcription of CCR4 [ExTRI, NTNU.Curated, TRRUST; PMID 18071306, 22493372]
18. FOSL2 (Fos-related antigen 2) induces transcription of CCR4 [IntAct, NTNU.Curated, TRRUST, DoRothEA confidence A; PMID 18071306, 22493372]
19. FOSL2+JUN complex induces transcription of CCR4 [ExTRI, NTNU.Curated, TRRUST; PMID 18071306, 22493372]
20. FOSL2+JUNB complex induces transcription of CCR4 [ExTRI, NTNU.Curated, TRRUST; PMID 18071306, 22493372]
21. FOSL2+JUND complex induces transcription of CCR4 [ExTRI, NTNU.Curated, TRRUST; PMID 18071306, 22493372]
22. FOS+JUN complex induces transcription of CCR4 [ExTRI, NTNU.Curated, TRRUST; PMID 18071306, 22493372]
23. FOS+JUNB complex induces transcription of CCR4 [ExTRI, NTNU.Curated, TRRUST; PMID 18071306, 22493372]
24. FOS+JUND complex induces transcription of CCR4 [ExTRI, NTNU.Curated, TRRUST; PMID 18071306, 22493372]
25. FOXP3 (Forkhead box protein P3) induces transcription of CCR4 [ARACNe-GTEx, DoRothEA-A, HTRIdb, TRRUST, DoRothEA confidence A; PMID 20554955, 21036387]
26. JUN complex induces transcription of CCR4 [ExTRI, NTNU.Curated, TRRUST; PMID 18071306, 22493372]
27. JUNB complex induces transcription of CCR4 [ExTRI, NTNU.Curated, TRRUST; PMID 18071306, 22493372]
28. JUNB+JUND complex induces transcription of CCR4 [ExTRI, NTNU.Curated, TRRUST; PMID 18071306, 22493372]
29. JUND complex induces transcription of CCR4 [ExTRI, NTNU.Curated, TRRUST; PMID 18071306, 22493372]
30. JUND (Transcription factor JunD) induces transcription of CCR4 [ExTRI, IntAct, TRRUST, DoRothEA confidence A; PMID 18071306, 22493372]
31. JUN+JUNB complex induces transcription of CCR4 [ExTRI, NTNU.Curated, TRRUST; PMID 18071306, 22493372]
32. JUN+JUND complex induces transcription of CCR4 [ExTRI, NTNU.Curated, TRRUST; PMID 18071306, 22493372]
33. MYC (Myc proto-oncogene protein) induces transcription of CCR4 [IntAct; PMID 26766587]
34. TBX21 (T-box transcription factor TBX21) represses transcription of CCR4 [TRRUST, DoRothEA confidence D; PMID 14500650]
35. ZBTB17 (Zinc finger and BTB domain-containing protein 17) induces transcription of CCR4 [IntAct; PMID 26766587]
36. hsa-miR-6089 targets the mRNA of CCR4 [miRTarBase; PMID 32552050]

Intercellular roles and location: adhesion, cell adhesion, cell surface, extracellular, intracellular, plasma membrane, plasma membrane transmembrane, receptor, transmembrane